Organism: Bacteroides thetaiotaomicron VPI-5482
Source: RegPrecise 3
Regulator type: Transcription factor
Size: 16 genes in 4 operons
Method: comparative genomics reconstruction; positions are relative to the first gene's start codon

Regulated operons:
- sbp_Man-4-susC_Man-4-susD_Man-4-BT3790-BT3791-manH. Site: CTATTAAATCATGCCA-(5)-GTAAATATCCCTGCCG at -244 (score 8.4). Genes: sbp_Man-4 (BT3787): Six-beta-propeller protein, cell surface exposed, putatively involved in alpha-1,6-mannan binding; susC_Man-4 (BT3788): TonB-dependent outer membrane transporter of alpha-1,6-mannan oligosaccharides; susD_Man-4 (BT3789): Outer membrane polysaccharide binding protein for alpha-1,6-mannan oligosaccharides; BT3790: Hypothetical protein, probably involved in mannan utilization; BT3791: Surface glycan binding protein involved in mannan utilization; manH (BT3792): Surface endo-alpha-1,6-mannanase, GH76 family.
- manG. Site: ATGTAAAGTGGTGCCA-(5)-GTAAATATCCGTGCCA at -134 (score 9.1). Genes: manG (BT3774): Periplasmic alpha-mannosidase, GH38 family.
- BT3779-BT3778-BT3777-BT3776-BT3775. Site: ACATATTTCACTGCCA-(5)-GTAAACATTTGCGCCA at -129 (score 9.1). Genes: BT3779: Hypothetical protein, probably involved in mannan utilization; BT3778: Hypothetical protein, probably involved in mannan utilization; BT3777: Hypothetical protein, probably involved in mannan utilization; BT3776: Predicted mannosyltransferase; BT3775: Predicted mannosyltransferase.
- manB-BT3783-manF1-manX. Site: GTAAGAATGCGTGCCA-(5)-GTTAATTATAGCGCCA at -131 (score 9.4). Genes: manB (BT3784): alpha-1,2/3-mannosidase, GH92 family; BT3783: Mannose-6-phosphatase; manF1 (BT3782): Periplasmic alpha-1,6-endo-mannanase, GH76 family; manX (BT3781): Periplasmic alpha-1,6-mannosidase (EC 3.2.1.-).

Regulon: HTCS_Man-3 regulon
Biological process: Alpha-mannans utilization
Effector: Alpha-mannans
Regulator family: [Other]
Regulator locus tag: BT3786
Regulog: HTCS_Man-3 - Bacteroidaceae
